Organism: Homo sapiens
Source: UniProt location, location

Members (5):
1. LMNA, LMNB1, LMNB2, PRR14, SUV39H1

Category: Nucleus lamina